Pathway figure: Effect of treatment with EPS L (A,B) or EPS P (B) on apoptotic signaling pathway
Paper: Evaluation of an O2-Substituted (1–3)-β-D-Glucan, Produced by Pediococcus parvulus 2.6, in ex vivo Models of Crohn’s Disease. Sara Notararigo, et al. Front Microbiol. 2021;12:621280. PMC7893136, F3
Candidate Homo sapiens genes, from OCR of the figure and alias matching: IL1B, TNFSF10, TNFRSF10A, RIPK1, IRAK1, TRAF2, BCL2L1

Caption: Effect of treatment with EPS L (A,B) or EPS P (B) on apoptotic signaling pathway. Adapted from Kyoto Encyclopedia of Genes and Genomes (KEGG; ).
